generic cofactor molecule (mass) (cpd16653) in ModelSEED biochemistry

Formed in:
- 0.07 NAD + 0.07 NADP + 0.08 CoA + 0.07 FAD + 0.08 Pyridoxal phosphate + 0.08 S-Adenosyl-L-methionine + 0.08 Heme + 0.07 FMN + 0.08 TPP + 0.08 Tetrahydrofolate + 0.08 Siroheme + 0.08 Bactoprenyl diphosphate + 0.08 Q <=> 0.61 generic cofactor molecule (mass) (rxn12214)
- 0.07 NAD + 0.07 NADP + 0.08 CoA + 0.07 FAD + 0.08 Pyridoxal phosphate + 0.08 S-Adenosyl-L-methionine + 0.08 Heme + 0.07 FMN + 0.08 TPP + 0.08 Tetrahydrofolate + 0.08 Siroheme + 0.08 Bactoprenyl diphosphate + 0.08 Ubiquinone-8 <=> 0.61 generic cofactor molecule (mass) (rxn12496)